Organism: Homo sapiens
Category: Metabolite Pathway / Drug Action

Description
Doxycycline is a long-acting tetracycline derived from oxytetracycline. Like minocycline, it is lipophilic and can diffuse through the lipid bilayer of bacteria. Doxycycline reversibly binds to the bacterial 30S ribosomal subunit and to a lesser extent the 50S subunit, blocking the binding of aminoacyl tRNA to the A site on the ribosome-RNA complex. Binding inhibits bacterial protein synthesis and hence cell growth. Doxycycline may be used to treat treat non-gonococcal urethritis and cervicitis, adult periodontitis, rosacea, inflammatory acne vulgaris and syphilis in patients allergic to penicillin. It may also be used as prophylaxis against chloroquine-resistant and/or mefloquine-resistant P. falciparum, one of the species of malaria-causing parasites.

Reactions and transport
1. Adenosine triphosphate => Adenosine monophosphate + Pyrophosphate

Regulation
Inhibition (-): Doxycycline [Cytoplasm]; Bacterial Ribosome (rplS) [Cytoplasm]; Doxycycline inhibits Bacterial Ribosome

Linked pathways
Doxycycline inhibits Bacterial Ribosome

Proteins
Bacterial Ribosome (rplS, P0A7K6)

Metabolites
Adenosine monophosphate; Adenosine triphosphate; Doxycycline; Pyrophosphate

Pathway: Doxycycline Action Pathway (SMP0000291, PW000359)